Organism: Petrotoga mobilis (strain DSM 10674 / SJ95)

Sub-pathway: chorismate from D-erythrose 4-phosphate and phosphoenolpyruvate
Step 6 of 7: 3-phosphoshikimate 1-carboxyvinyltransferase, gene aroA (Pmob_1202), UniProt A9BHP7, EC 2.5.1.19
  3-phosphoshikimate + phosphoenolpyruvate => 5-O-(1-carboxyvinyl)-3-phosphoshikimate + phosphate [RHEA:21256]
  Location: Cytoplasm
  Function: Catalyzes the transfer of the enolpyruvyl moiety of phosphoenolpyruvate (PEP) to the 5-hydroxyl of shikimate-3-phosphate (S3P) to produce enolpyruvyl shikimate-3-phosphate and inorganic phosphate.
  Evidence for the pathway: by sequence model

Pathway: chorismate biosynthesis (metabolic intermediate biosynthesis) in Petrotoga mobilis (strain DSM 10674 / SJ95).
